Reactions with no subsystem in Clostridium acetobutylicum ATCC 824 (part 2 of 6)
Subsystem of OptFlux repository model iCac802, a genome-scale metabolic model of Clostridium acetobutylicum ATCC 824. It holds 1203 reactions and 665 genes.

214. nadp + dtdprmn <==> nadph + h + dtdp4d6dm (R1588)
   NADP + dTDP-rhamnose ⇌ H+ + NADPH + dTDP-4-oxo-L-rhamnose  (cytoplasm)
   Genes: CAC2315 or CAP0122

215. (0.336) datp + (0.336) dgtp + (0.164) dctp + (0.164) dttp --> ppi + dna (R1430)
   0.164 dCTP + 0.336 dATP + 0.336 dGTP + 0.164 TTP → PPi + DNA  (cytoplasm)

216. (40) h2o + (40) atp + (3) PROTEIN_W + (0.06) dna + (4e-005) Lipoteichoic acid content + (0.092) Bacterial cell wall + (0.251) cpde0001 + (0.00102) Generic lipid content + (0.001) cpde0002 + (1) cpde0003 + (0.238) cll_414 --> (40) adp + (40) pi + Biomass (R1461)
   40 H2O + 40 ATP + 0.251 cpde0001 + cpde0003 + 3 Protein + 0.238 RNA + 0.06 DNA + 0.00102 Generic lipid content + 0.092 Bacterial cell wall + 0.001 cpde0002 + 4e-05 Lipoteichoic acid content → 40 Phosphate + 40 ADP + Biomass  (cytoplasm)

217. h + pi + thymd <==>  thym + 2dr1p (R1592)
   H+ + Phosphate + Thymidine ⇌ deoxyribose-1-phosphate + Thymine  (cytoplasm)

218. (0.000201) atp + (0.0036) nad + (8.29e-005) nadh + (0.000617) nadph + (0.000219) nadp + (0.25) pi + (0.001) coa + (0.000168) fad + (8.3e-005) accoa + (0.132) glu-L + (0.119) glc-D + (0.01) gly + (0.029) ala-L + (0.01) lys-L + (0.15) asp-L + (0.0072) arg-L + (0.002) gln-L + (0.019) ser-L + (0.0056) met-L + (0.001) phe-L + (0.0056) leu-L + (0.004) his-L + (0.03) pro-L + (0.0004) thym + (0.004) val-L + (0.003) thr-L + (0.0251) citr-L + (0.012) ile-L --> cpde0003 (R1426)
   0.029 L-Alanine + 0.01 Glycine + 0.019 L-Serine + 0.0036 NAD + 8.29e-05 NADH + 0.000617 NADPH + 0.000219 NADP + 0.25 Phosphate + 0.0056 L-Methionine + 0.000201 ATP + 0.000168 FAD + 0.002 L-Glutamine + 0.132 L-Glutamate + 8.3e-05 Acetyl-CoA + 0.001 CoA + 0.0251 Citrulline + 0.119 D-Glucose + 0.01 L-Lysine + 0.0056 L-Leucine + 0.0072 L-Arginine + 0.001 L-Phenylalanine + 0.004 L-Histidine + 0.15 L-Aspartate + 0.003 L-Threonine + 0.004 L-Valine + 0.012 L-Isoleucine + 0.03 L-Proline + 0.0004 Thymine → cpde0003  (cytoplasm)

219. (0.041) glu-L + (0.0596) gly + (0.0635) ala-L + (0.0743) lys-L + (0.0575) asp-L + (0.0345) arg-L + (0.0641) gln-L + (0.0605) ser-L + (0.0261) met-L + (0.0129) trp-L + (0.0443) phe-L + (0.0385) tyr-L + (0.00619) cys-L + (0.0902) leu-L + (0.023) his-L + (0.0318) pro-L + (0.0559) asn-L + (0.00735) thym + (0.0663) val-L + (0.0572) thr-L + (0.0849) ile-L --> PROTEIN_W (R1427)
   0.0635 L-Alanine + 0.0596 Glycine + 0.0605 L-Serine + 0.0261 L-Methionine + 0.0641 L-Glutamine + 0.041 L-Glutamate + 0.00619 L-Cysteine + 0.0743 L-Lysine + 0.0902 L-Leucine + 0.0345 L-Arginine + 0.0443 L-Phenylalanine + 0.023 L-Histidine + 0.0575 L-Aspartate + 0.0572 L-Threonine + 0.0663 L-Valine + 0.0849 L-Isoleucine + 0.0559 L-Asparagine + 0.0385 L-Tyrosine + 0.0318 L-Proline + 0.0129 L-Tryptophan + 0.00735 Thymine → Protein  (cytoplasm)

220. pi + h + dgsn <==> gua + 2dr1p (R0752)
   H+ + Phosphate + Deoxyguanosine ⇌ Guanine + deoxyribose-1-phosphate  (cytoplasm)
   Genes: CAC2064

221. h2o + h + gua --> nh4 + xan (R0084)
   H+ + H2O + Guanine → NH3 + XAN  (cytoplasm)
   Genes: CAC0282

222. prpp + xan --> ppi + xmp (R0274)
   PRPP + XAN → PPi + XMP  (cytoplasm)
   Genes: CAC0873 or CAC3203

223. h2o + xmp --> pi + h + xtsn (R0703)
   H2O + XMP → H+ + Phosphate + Xanthosine  (cytoplasm)
   Genes: CAC1963 or CAC0353

224. pi + h + xtsn <==> xan + r1p (R0756)
   H+ + Phosphate + Xanthosine ⇌ XAN + Ribose 1-phosphate  (cytoplasm)
   Genes: CAC2064 Closed in the default model.

225. pi + rnam <==> ncam + r1p (R0751)
   Phosphate + N-Ribosylnicotinamide ⇌ Ribose 1-phosphate + Nicotinamide  (cytoplasm)
   Genes: CAC2064

226. h2o + ncam --> nh4 + nac (R0621)
   H2O + Nicotinamide → NH3 + Niacin  (cytoplasm)
   Genes: CAC1778 Closed in the default model.

227. nicrnt + dmbzid <==> h + nac + 5prdmbz (R0458)
   Nicotinate ribonucleotide + Dimethylbenzimidazole ⇌ H+ + Niacin + alpha-Ribazole 5'-phosphate  (cytoplasm)
   Genes: CAC1372

228. pi + Nicotinate D-ribonucleoside <==> nac + r1p (R0753)
   Phosphate + Nicotinate D-ribonucleoside ⇌ Niacin + Ribose 1-phosphate  (cytoplasm)
   Genes: CAC2064

229. ppi + nicrnt <==> (1) h + prpp + nac (R1607)
   PPi + Nicotinate ribonucleotide ⇌ H+ + PRPP + Niacin  (cytoplasm)
   Genes: CAC1002 or CAC1780

230. prpp + orot --> ppi + orot5p (R0012)
   PRPP + Orotate → PPi + Orotidylic acid  (cytoplasm)
   Genes: CAC0027

231. h + orot5p --> co2 + ump (R0980)
   H+ + Orotidylic acid → CO2 + UMP  (cytoplasm)
   Genes: CAC2652

232. atp + prpp --> ppi + prbatp (R0299)
   PRPP + ATP → PPi + Phosphoribosyl-ATP  (cytoplasm)
   Genes: CAC0935 and CAC0936

233. h2o + prbatp --> ppi + prbamp (R0311)
   H2O + Phosphoribosyl-ATP → PPi + Phosphoribosyl-AMP  (cytoplasm)
   Genes: CAC0942 and CAC0943

234. h2o + prbamp <==> prfp (R0312)
   H2O + Phosphoribosyl-AMP ⇌ phosphoribosylformiminoaicar-phosphate  (cytoplasm)
   Genes: CAC0942 and CAC0943

235. prfp <==> prlp (R0309)
   phosphoribosylformiminoaicar-phosphate ⇌ phosphoribulosylformimino-AICAR-phosphate  (cytoplasm)
   Genes: CAC0940

236. gln-L + prlp --> glu-L + h + eig3p + aicar (R0307)
   L-Glutamine + phosphoribulosylformimino-AICAR-phosphate → H+ + L-Glutamate + D-erythro-imidazol-glycerol-phosphate + AICAR  (cytoplasm)
   Genes: CAC0939 and CAC0941

237. accoa + glu-L --> coa + h + acglu (R0900)
   L-Glutamate + Acetyl-CoA → H+ + CoA + N-Acetyl-L-glutamate  (cytoplasm)
   Genes: CAC2391 or CAC3020

238. atp + h + acglu <==> adp + acg5p (R0894)
   H+ + ATP + N-Acetyl-L-glutamate ⇌ ADP + n-acetylglutamyl-phosphate  (cytoplasm)
   Genes: CAC2389

239. nadph + acg5p --> nadp + pi + acg5sa (R0896)
   NADPH + n-acetylglutamyl-phosphate → NADP + Phosphate + 2-Acetamido-5-oxopentanoate  (cytoplasm)
   Genes: CAC2390

240. atp + glu-L + dhpt --> adp + pi + h + dhf (R0904)
   ATP + L-Glutamate + Dihydropteroate → H+ + Phosphate + ADP + Dihydrofolate  (cytoplasm)
   Genes: CAC2398

241. atp + nh4 + glu-L --> adp + pi + gln-L + h (R0984)
   NH3 + ATP + L-Glutamate → H+ + Phosphate + ADP + L-Glutamine  (cytoplasm)
   Genes: CAC2658

242. gln-L + g3p + ru5p-D --> (3) h2o + pi + pydx5p + glu-L + (2) h (R0179)
   L-Glutamine + D-Ribulose5-phosphate + Glyceraldehyde3-phosphate → 2 H+ + Phosphate + 3 H2O + L-Glutamate + Pyridoxal phosphate  (cytoplasm)
   Genes: CAC0594 and CAC0595

243. atp + pydx <==> adp + pydx5p (R0565)
   ATP + Pyridoxal ⇌ ADP + Pyridoxal phosphate  (cytoplasm)
   Genes: CAC1622

244. akg + hisp <==> glu-L + imacp (R1142)
   2-Oxoglutarate + L-histidinol-phosphate ⇌ L-Glutamate + imidazole acetol-phosphate  (cytoplasm)
   Genes: CAC3031

245. akg + tyr-L <==> glu-L + 34hpp (R1144)
   2-Oxoglutarate + L-Tyrosine ⇌ L-Glutamate + p-hydroxyphenylpyruvate  (cytoplasm)
   Genes: CAC3031

246. gln-L + chor <==> glu-L + 4adcho (R1179)
   L-Glutamine + Chorismate ⇌ L-Glutamate + ADC  (cytoplasm)
   Genes: CAC3162

247. glu-L <==> glu-D (R1230)
   L-Glutamate ⇌ D-Glutamate  (cytoplasm)
   Genes: CAC3250

248. atp + glu-D + uama --> adp + pi + h + uamag (R1206)
   ATP + D-Glutamate + UDP-N-acetylmuramoyl-L-alanine → H+ + Phosphate + ADP + UDP-N-acetylmuramoyl-L-alanyl-D-glutamate  (cytoplasm)
   Genes: CAC3194

249. atp + 26dap-M + uamag --> adp + pi + h + ugmd (R0813)
   ATP + meso-2,6-Diaminopimelate + UDP-N-acetylmuramoyl-L-alanyl-D-glutamate → H+ + Phosphate + ADP + UDP-N-acetylmuramoyl-L-alanyl-D-gamma-glutamyl-meso-2-6-diaminopimelate  (cytoplasm)
   Genes: CAC2129 or CAC2819

250. atp + alaala + ugmd --> adp + pi + h + ugmda (R0812)
   ATP + Ala-Ala + UDP-N-acetylmuramoyl-L-alanyl-D-gamma-glutamyl-meso-2-6-diaminopimelate → H+ + Phosphate + ADP + UDP-N-acetylmuramoyl-L-alanyl-D-glutamyl-6-carboxy-L-lysyl-D-alanyl- D-alanine  (cytoplasm)
   Genes: CAC2128

251. h2o + (3) atp + nh4 + (5) gly + uacgam + lys-L + uamag + alaala <==> Crosslinked peptideglycan (R1473)
   5 Glycine + H2O + NH3 + 3 ATP + L-Lysine + UDP-N-acetylglucosamine + Ala-Ala + UDP-N-acetylmuramoyl-L-alanyl-D-glutamate ⇌ Crosslinked peptideglycan  (cytoplasm)

252. (1) Crosslinked peptideglycan + (0.05) cpde0004 --> Bacterial cell wall (R1438)
   Crosslinked peptideglycan + 0.05 cpde0004 → Bacterial cell wall  (cytoplasm)

253. atp + glu-L + h <==> adp + glu5p (R1237)
   H+ + ATP + L-Glutamate ⇌ ADP + L-Glutamyl 5-phosphate  (cytoplasm)
   Genes: CAC3253

254. nadph + glu5p --> nadp + pi + glu5sa (R1239)
   NADPH + L-Glutamyl 5-phosphate → NADP + Phosphate + L-Glutamate5-semialdehyde  (cytoplasm)
   Genes: CAC3254

255. pyr + orn <==> ala-L + glu5sa (R1615)
   Pyruvate + Ornithine ⇌ L-Alanine + L-Glutamate5-semialdehyde  (cytoplasm)

256. h2o + ala-L-asp-L <==> ala-L + asp-L (R0794)
   H2O + ala-L-asp-L ⇌ L-Alanine + L-Aspartate  (cytoplasm)
   Genes: CAC2095 or CAC3111

257. atp + ala-L + uamr --> adp + pi + h + uama (R1227)
   L-Alanine + ATP + UDP-MurNAc → H+ + Phosphate + ADP + UDP-N-acetylmuramoyl-L-alanine  (cytoplasm)
   Genes: CAC3225

258. AH2 + scys-L <==> ala-L + seln + A (R1244)
   AH2 + L-Selenocysteine ⇌ L-Alanine + Selenide + A  (cytoplasm)
   Genes: CAC3291

259. ala-L <==> ala-D (R1260)
   L-Alanine ⇌ D-Alanine  (cytoplasm)
   Genes: CAC3331 or CAC0492

260. atp + (2) ala-D --> adp + pi + h + alaala (R1078)
   ATP + 2 D-Alanine → H+ + Phosphate + ADP + Ala-Ala  (cytoplasm)
   Genes: CAC2895

261. atp + alaala + uGgl <==> adp + pi + uGgla + h (R0811)
   ATP + Ala-Ala + UDP-N-acetylmuramoyl-L-alanyl-gamma-D-glutamyl-L-lysine ⇌ H+ + Phosphate + ADP + UDPMurAc(oyl-L-Ala-D-gamma-Glu-L-Lys-D-Ala-D-Ala)  (cytoplasm)
   Genes: CAC2128

262. (24) atp + (24) ala-D + Stearoyllipoteichoic acid (n=24), linked, unsubstituted --> (24) ppi + (24) amp + Stearoyllipoteichoic acid (n=24), linked, D-alanine substituted (R1451)
   24 ATP + 24 D-Alanine + Stearoyllipoteichoic acid (n=24), linked, unsubstituted → 24 PPi + 24 AMP + Stearoyllipoteichoic acid (n=24), linked, D-alanine substituted  (cytoplasm)

263. (24) atp + (24) ala-D + Isoheptadecanoyllipoteichoic acid (n=24), linked, unsubstituted --> (24) ppi + (24) amp + Isoheptadecanoyllipoteichoic acid (n=24), linked, D-alanine substituted (R1452)
   24 ATP + 24 D-Alanine + Isoheptadecanoyllipoteichoic acid (n=24), linked, unsubstituted → 24 PPi + 24 AMP + Isoheptadecanoyllipoteichoic acid (n=24), linked, D-alanine substituted  (cytoplasm)

264. (24) atp + (24) ala-D + Anteisoheptadecanoyllipoteichoic acid (n=24), linked, unsubstituted --> (24) ppi + (24) amp + Anteisoheptadecanoyllipoteichoic acid (n=24), linked, D-alanine substituted (R1453)
   24 ATP + 24 D-Alanine + Anteisoheptadecanoyllipoteichoic acid (n=24), linked, unsubstituted → 24 PPi + 24 AMP + Anteisoheptadecanoyllipoteichoic acid (n=24), linked, D-alanine substituted  (cytoplasm)

265. ala-D + pg120 + Glycerophosphoglycoglycerolipid <==> Lipoteichoic acid content (R1691)
   D-Alanine + Phosphatidylglycerol didodecanoyl + Glycerophosphoglycoglycerolipid ⇌ Lipoteichoic acid content  (cytoplasm)

266. gly  + cys-L + dxyl5p <==> (3) h2o + co2 + ala-L + 4mpetz (R1639)
   Glycine + L-Cysteine + 1-deoxy-D-xylulose5-phosphate ⇌ L-Alanine + 3 H2O + CO2 + 4-Methyl-5--2-phosphoethyl-thiazole  (cytoplasm)

267. ala-L + C15812 <==> cys-L + C15811 (R1681)
   L-Alanine + C15812 ⇌ L-Cysteine + C15811  (cytoplasm) Closed in the default model.

268. ctp + cys-L + 4ppan --> pi + cdp + 4ppcys + h (R0587)
   CTP + L-Cysteine + 4-phosphopantothenate → H+ + Phosphate + CDP + (R)-4'-Phosphopantothenoyl-L-cysteine  (cytoplasm)
   Genes: CAC1720

269. atp + cmp <==> adp + cdp (R0687)
   ATP + CMP ⇌ ADP + CDP  (cytoplasm)
   Genes: CAC1848

270. cdp + trdrd --> h2o + dcdp + trdox (R1242)
   trdrd + CDP → H2O + trdox + dCDP  (cytoplasm)
   Genes: CAC3276 and CAC3277

271. atp + dcmp <==> adp + dcdp (R0688)
   ATP + dCMP ⇌ ADP + dCDP  (cytoplasm)
   Genes: CAC1848 Closed in the default model.

272. atp + dcdp --> adp + dctp (R1552)
   ATP + dCDP → dCTP + ADP  (cytoplasm)

273. h2o + h + dctp --> nh4 + dutp (R0009)
   H+ + H2O + dCTP → NH3 + dUTP  (cytoplasm)
   Genes: CAC0025

274. uri + dutp -->  ump + dudp (R0199)
   dUTP + Uridine → UMP + dUDP  (cytoplasm)
   Genes: CAC0672

275. atp + dump <==> adp + dudp (R0626)
   ATP + dUMP ⇌ ADP + dUDP  (cytoplasm)
   Genes: CAC1789

276. dutp + Cytidine --> cmp  + dudp (R0201)
   dUTP + Cytidine → CMP + dUDP  (cytoplasm)
   Genes: CAC0672

277. h2o + dutp --> ppi + dump (R0399)
   H2O + dUTP → PPi + dUMP  (cytoplasm)
   Genes: CAC1210 or CAC1425 or CAC3212

278. h2o + dump --> pi + h + duri (R0700)
   H2O + dUMP → H+ + Phosphate + Deoxyuridine  (cytoplasm)
   Genes: CAC1963 or CAC0353 Closed in the default model.

279. atp + duri <==> adp + dump (R1072)
   ATP + Deoxyuridine ⇌ ADP + dUMP  (cytoplasm)
   Genes: CAC2887

280. uri + dctp <==>  ump + dcdp (R0198)
   dCTP + Uridine → UMP + dCDP  (cytoplasm)
   Genes: CAC0672

281. dctp + Cytidine <==> cmp  + dcdp (R0200)
   dCTP + Cytidine → CMP + dCDP  (cytoplasm)
   Genes: CAC0672

282. nadph + h + trdox <==> nadp + trdrd (R0272)
   H+ + NADPH + trdox ⇌ NADP + trdrd  (cytoplasm)
   Genes: CAC0869 or CAC1548 or CAC3082

283. ctp + trdrd --> h2o + trdox + dctp (R0130)
   CTP + trdrd → H2O + dCTP + trdox  (cytoplasm)
   Genes: CAC0480 and CAC1209

284. utp + trdrd --> h2o + trdox + dutp (R0131)
   UTP + trdrd → H2O + dUTP + trdox  (cytoplasm)
   Genes: CAC0480 and CAC1209

285. gdp + trdrd --> h2o + trdox + dgdp (R0381)
   trdrd + GDP → H2O + trdox + dGDP  (cytoplasm)
   Genes: CAC1047 and CAC3276 and CAC3277

286. pep  + dgdp --> pyr + dgtp (R0150)
   Phosphoenolpyruvate + dGDP → Pyruvate + dGTP  (cytoplasm)
   Genes: CAC0518 and CAC1036

287. nad + lac-L <==> nadh + pyr + h (R1284)
   NAD + L-Lactate ⇌ Pyruvate + NADH + H+  (cytoplasm)
   Genes: CAC3552 or CAC0267

288. pyr + thmpp + h --> co2 + 2-Hydroxyethyl-ThPP (R1370)
   Pyruvate + H+ + TPP → CO2 + 2-Hydroxyethyl-ThPP  (cytoplasm)
   Genes: CAP0025 or CAC3169 and CAC3176

289. 2obut + 2-Hydroxyethyl-ThPP <==> thmpp + 2ahbut (R1189)
   2-Oxobutyrate + 2-Hydroxyethyl-ThPP ⇌ 2-Aceto-2-hydroxybutanoate + TPP  (cytoplasm)
   Genes: CAC3169 and CAC3176 and CAC3652

290. atp + thm <==> amp + thmpp (R0595)
   ATP + Thiamin ⇌ AMP + TPP  (cytoplasm)
   Genes: CAC1731

291. h2o + thmpp --> pi + (1) h + thmmp (R0987)
   H2O + TPP → H+ + Phosphate + Thiamine phosphate  (cytoplasm)
   Genes: CAC2665 Closed in the default model.

292. h + 4mpetz + 2mahmp <==> ppi + thmmp (R1091)
   H+ + 4-Methyl-5--2-phosphoethyl-thiazole + 4-Amino-2-methyl-5-diphosphomethylpyrimidine ⇌ PPi + Thiamine phosphate  (cytoplasm)
   Genes: CAC2920 or CAC0495

293. atp + thmmp <==> adp + thmpp (R1542)
   ATP + Thiamine phosphate ⇌ ADP + TPP  (cytoplasm)

294. thmpp + acald <==> 2-Hydroxyethyl-ThPP (R1369)
   Acetaldehyde + TPP ⇌ 2-Hydroxyethyl-ThPP  (cytoplasm)
   Genes: CAP0025

295. thmpp + alac-S <==> pyr + 2-Hydroxyethyl-ThPP (R1653)
   ALCTT + TPP ⇌ Pyruvate + 2-Hydroxyethyl-ThPP  (cytoplasm)
   Genes: CAC3169 and CAC3176 or CAC3652

296. h2o  + L-Cystine <==> nh4 + pyr + Thiocysteine (R1469)
   H2O + L-Cystine ⇌ Pyruvate + NH3 + Thiocysteine  (cytoplasm)

297. h2o  + L-Selenocystathionine <==> nh4 + pyr + Selenohomocysteine (R1470)
   H2O + L-Selenocystathionine ⇌ Pyruvate + NH3 + Selenohomocysteine  (cytoplasm)

298. h2o + pyr + accoa <==> coa + (1) h + D-Citramalate (R1488)
   Pyruvate + H2O + Acetyl-CoA ⇌ H+ + CoA + D-Citramalate  (cytoplasm)

299. D-Citramalate <==> h2o + Citraconate (R1661)
   D-Citramalate ⇌ H2O + Citraconate  (cytoplasm)
   Genes: CAC3172 and CAC3173

300. pyr + (1) h + g3p --> co2 + dxyl5p (R1614)
   Pyruvate + H+ + Glyceraldehyde3-phosphate → CO2 + 1-deoxy-D-xylulose5-phosphate  (cytoplasm)

301. nadp + 2me4p <==> nadph + h + dxyl5p (R0642)
   NADP + 2-C-methyl-D-erythritol4-phosphate ⇌ H+ + NADPH + 1-deoxy-D-xylulose5-phosphate  (cytoplasm)
   Genes: CAC1795

302. atp + tyr-L + cys-L + dxyl5p --> h2o + co2 + ppi + amp + ala-L + 4mpetz + 4hba (R1092)
   ATP + L-Cysteine + 1-deoxy-D-xylulose5-phosphate + L-Tyrosine → L-Alanine + H2O + PPi + AMP + CO2 + 4-Methyl-5--2-phosphoethyl-thiazole + 4-Hydroxy-benzylalcohol  (cytoplasm)
   Genes: CAC2921 and CAC2922 and CAC2923 and CAC2924 and CAC3291

303. pyr + 5aop <==> ala-L + 4,5-Dioxopentanoate (R1777)
   Pyruvate + 5-Aminolevulinate ⇌ L-Alanine + 4,5-Dioxopentanoate  (cytoplasm)

304. atp + 4mhetz <==> adp + 4mpetz (R1162)
   ATP + 4-Methyl-5--2-hydroxyethyl-thiazole ⇌ ADP + 4-Methyl-5--2-phosphoethyl-thiazole  (cytoplasm)
   Genes: CAC3096

305. tyr-L + dxyl5p + C15815 <==> 4mpetz (R1677)
   1-deoxy-D-xylulose5-phosphate + L-Tyrosine + C15815 ⇌ 4-Methyl-5--2-phosphoethyl-thiazole  (cytoplasm)

306. tyr-L + Iminoglycine + C15815 <==> 4mpetz (R1678)
   L-Tyrosine + C15815 + Iminoglycine ⇌ 4-Methyl-5--2-phosphoethyl-thiazole  (cytoplasm)

307. 5d4dglcr <==> pyr + 2h3opp (R1709)
   5-Dehydro-4-deoxy-D-glucarate ⇌ Pyruvate + Tartronate semialdehyde  (cytoplasm)

308. 4h2oglt <==> pyr + glx (R1718)
   4-Hydroxy-2-oxoglutarate ⇌ Glyoxalate + Pyruvate  (cytoplasm)
   Genes: CAC0394 or CAC2973

309. nad + glyclt <==> nadh + glx + h (R1106)
   NAD + Glycolate ⇌ Glyoxalate + NADH + H+  (cytoplasm)
   Genes: CAC2945

310. (2) glx + h --> co2 + 2h3opp (R1444)
   2 Glyoxalate + H+ → CO2 + Tartronate semialdehyde  (cytoplasm)

311. nad + glyc-R <==> nadh + h + 2h3opp (R1262)
   NAD + Glycerate ⇌ NADH + H+ + Tartronate semialdehyde  (cytoplasm)
   Genes: CAC3342

312. nadp + glyc-R <==> nadph + h + 2h3opp (R1585)
   NADP + Glycerate ⇌ H+ + NADPH + Tartronate semialdehyde  (cytoplasm) Closed in the default model.

313. h2o + accoa + glx --> coa + (1) h + mal-L (R1490)
   Glyoxalate + H2O + Acetyl-CoA → H+ + CoA + L-Malate  (cytoplasm) Closed in the default model.

314. mal-L <==> h2o + fum (R1153)
   L-Malate ⇌ H2O + Fumarate  (cytoplasm)
   Genes: CAC3090 and CAC3091 or CAC0274

315. dcamp <==> amp + fum (R0673)
   Adenylosuccinate ⇌ AMP + Fumarate  (cytoplasm)
   Genes: CAC1821

316. 25aics <==> fum + aicar (R0674)
   SAICAR ⇌ AICAR + Fumarate  (cytoplasm)
   Genes: CAC1821

317. fum + 2-Methylnaphthalene --> Naphthyl-2-methyl-succinic acid (R1080)
   Fumarate + 2-Methylnaphthalene → Naphthyl-2-methyl-succinic acid  (cytoplasm)
   Genes: CAC2900 or CAC0699

318. asp-L + fum --> succ + iasp + h (R1644)
   L-Aspartate + Fumarate → H+ + Succinate + Iminoaspartate  (cytoplasm)

319. h2o + sl26da <==> succ  + 26dap-LL (R1023)
   H2O + N-Succinyl-L-2,6-diaminopimelate ⇌ Succinate + LL-2,6-Diaminopimelate  (cytoplasm)
   Genes: CAC2723

320. adp + pi + succoa --> atp + coa + succ (R1590)
   Phosphate + ADP + Succinyl-CoA ⇌ ATP + CoA + Succinate  (cytoplasm)

321. h2s + suchms <==> succ + h + hcys-L (R1705)
   H2S + O-Succinyl-L-homoserine ⇌ H+ + Homocysteine + Succinate  (cytoplasm) Closed in the default model.

322. h2o + rhcys <==> rib-D + hcys-L (R1103)
   H2O + S-Ribosylhomocysteine ⇌ Homocysteine + D-Ribose  (cytoplasm)
   Genes: CAC2942

323. atp + rib-D <==> adp  + r5p (R1544)
   ATP + D-Ribose ⇌ ADP + ribose-5-phosphate  (cytoplasm)

324. g3p + s7p <==> r5p + xu5p-D (R0317)
   Sedoheptulose7-phosphate + Glyceraldehyde3-phosphate ⇌ D-Xylulose5-phosphate + ribose-5-phosphate  (cytoplasm)
   Genes: CAC0944 or CAC1348

325. r5p <==> ru5p-D (R0505)
   ribose-5-phosphate ⇌ D-Ribulose5-phosphate  (cytoplasm)
   Genes: CAC1431 or CAC2880 or CAC0726

326. fald + ru5p-D <==> D-arabino-6-Phospho-hex-3-ulose (R0110)
   Formaldehyde + D-Ribulose5-phosphate ⇌ D-arabino-6-Phospho-hex-3-ulose  (cytoplasm)
   Genes: CAC0396

327. D-arabino-6-Phospho-hex-3-ulose <==> f6p (R0112)
   D-arabino-6-Phospho-hex-3-ulose ⇌ D-fructose-6-phosphate  (cytoplasm)
   Genes: CAC0397

328. nad + mnl1p <==> nadh + h + f6p (R0055)
   NAD + D-mannitol-1-phosphate ⇌ NADH + H+ + D-fructose-6-phosphate  (cytoplasm)
   Genes: CAC0157

329. atp + f6p <==> adp + fdp (R0146)
   ATP + D-fructose-6-phosphate ⇌ ADP + D-fructose-1,6-bisphosphate  (cytoplasm)
   Genes: CAC0517

330. h2o + fdp --> pi + h + f6p (R0389)
   H2O + D-fructose-1,6-bisphosphate → H+ + Phosphate + D-fructose-6-phosphate  (cytoplasm)
   Genes: CAC1088 or CAC1572 Closed in the default model.

331. f6p + g3p <==> xu5p-D + e4p (R0316)
   D-fructose-6-phosphate + Glyceraldehyde3-phosphate ⇌ D-Erythrose4-phosphate + D-Xylulose5-phosphate  (cytoplasm)
   Genes: CAC0944 or CAC1348

332. ru5p-L <==> xu5p-D (R0435)
   L-ribulose-5-phosphate ⇌ D-Xylulose5-phosphate  (cytoplasm)
   Genes: CAC1341

333. pi + h + xu5p-D --> h2o + g3p + actp (R0439)
   H+ + Phosphate + D-Xylulose5-phosphate → H2O + Glyceraldehyde3-phosphate + Acetylphosphate  (cytoplasm)
   Genes: CAC1343 Closed in the default model.

334. nad + pi + g3p <==> nadh + 13dpg (R0236)
   NAD + Phosphate + Glyceraldehyde3-phosphate ⇌ NADH + 1,3-Bisphospho-D-glycerate  (cytoplasm)
   Genes: CAC0709

335. atp + h + 3pg <==> adp + 13dpg (R0239)
   3-Phosphoglycerate + H+ + ATP ⇌ ADP + 1,3-Bisphospho-D-glycerate  (cytoplasm)
   Genes: CAC0710 Closed in the default model.

336. h2o + 13dpg --> pi + (2) h + 3pg (R1029)
   H2O + 1,3-Bisphospho-D-glycerate → 3-Phosphoglycerate + 2 H+ + Phosphate  (cytoplasm)
   Genes: CAC2830

337. nad + 3pg <==> nadh + (1) h + 3php (R0004)
   NAD + 3-Phosphoglycerate ⇌ NADH + H+ + 3-Phosphonooxypyruvate  (cytoplasm)
   Genes: CAC0015 and CAC0089

338. 2pg <==> 3pg (R1026)
   2-Phospho-D-glycerate ⇌ 3-Phosphoglycerate  (cytoplasm)
   Genes: CAC2741 or CAC0712

339. atp + glyc-R <==> adp + 3pg (R1032)
   ATP + Glycerate ⇌ 3-Phosphoglycerate + ADP  (cytoplasm)
   Genes: CAC2834

340. h2o + nadp + g3p <==> nadph + (2) h + 3pg (R1349)
   NADP + H2O + Glyceraldehyde3-phosphate ⇌ 3-Phosphoglycerate + 2 H+ + NADPH  (cytoplasm)
   Genes: CAC3657 Closed in the default model.

341. g3p + s7p <==> f6p + e4p (R0444)
   Sedoheptulose7-phosphate + Glyceraldehyde3-phosphate ⇌ D-fructose-6-phosphate + D-Erythrose4-phosphate  (cytoplasm)
   Genes: CAC1347

342. pi + h + f6p --> h2o + actp + e4p (R0440)
   H+ + Phosphate + D-fructose-6-phosphate → H2O + D-Erythrose4-phosphate + Acetylphosphate  (cytoplasm)
   Genes: CAC1343 Closed in the default model.

343. h2o + nad + e4p <==> nadh + (2) h + 4per (R0237)
   NAD + H2O + D-Erythrose4-phosphate ⇌ NADH + 2 H+ + 4-Phosphoerythronate  (cytoplasm)
   Genes: CAC0709

344. h2o + pep + e4p --> pi + h + 2dda7p (R0278)
   H2O + Phosphoenolpyruvate + D-Erythrose4-phosphate → H+ + Phosphate + DAHP  (cytoplasm)
   Genes: CAC0892 and CAC0897

345. 2dda7p --> pi + h + 3dhq (R0282)
   DAHP → H+ + Phosphate + 5-Dehydroquinate  (cytoplasm)
   Genes: CAC0894

346. 3dhq --> h2o + 3dhsk (R0292)
   5-Dehydroquinate → H2O + 3-Dehydroshikimate  (cytoplasm)
   Genes: CAC0899

347. nadp + skm <==> nadph + h + 3dhsk (R0288)
   NADP + Shikimate ⇌ H+ + NADPH + 3-Dehydroshikimate  (cytoplasm)
   Genes: CAC0897

348. s17bp <==> dhap + e4p (R1374)
   D-Erythrose4-phosphate + Glycerone-phosphate → Sedoheptulose 1,7-bisphosphate  (cytoplasm)
   Genes: CAP0064 or CAC0827

349. g6p-B <==> f6p (R0991)
   beta-D-Glucose 6-phosphate ⇌ D-fructose-6-phosphate  (cytoplasm)
   Genes: CAC2680

350. g6p <==> f6p (R0992)
   D-glucose-6-phosphate ⇌ D-fructose-6-phosphate  (cytoplasm)
   Genes: CAC2680

351. man6p <==> f6p (R1090)
   D-mannose-6-phosphate ⇌ D-fructose-6-phosphate  (cytoplasm)
   Genes: CAC2918

352. 2dr5p <==> acald + g3p (R0539)
   deoxyribose-5-phosphate ⇌ Glyceraldehyde3-phosphate + Acetaldehyde  (cytoplasm)
   Genes: CAC1545

353. h2o + copre5 <==> h + acald + Cobalt-precorrin 5B (R0455)
   H2O + Cobalt-precorrin 5 ⇌ H+ + Acetaldehyde + Cobalt-precorrin 5B  (cytoplasm)
   Genes: CAC1370

354. thr-L <==> gly + acald (R1274)
   L-Threonine ⇌ Glycine + Acetaldehyde  (cytoplasm)
   Genes: CAC3420

355. h2o + Gly-Tyr <==> gly + tyr-L (R0780)
   H2O + Gly-Tyr ⇌ Glycine + L-Tyrosine  (cytoplasm)
   Genes: CAC2095 or CAC3111

356. h2o + gly-phe-L <==> gly + phe-L (R0783)
   H2O + Gly-Phe ⇌ Glycine + L-Phenylalanine  (cytoplasm)
   Genes: CAC2095 or CAC3111

357. h2o + gly-asp-L <==> gly + asp-L (R0784)
   H2O + gly-asp-L ⇌ Glycine + L-Aspartate  (cytoplasm)
   Genes: CAC2095 or CAC3111

358. h2o + gly-leu-L <==> gly + leu-L (R0787)
   H2O + Gly-Leu ⇌ Glycine + L-Leucine  (cytoplasm)
   Genes: CAC2095 or CAC3111

359. h2o + gly-met-L <==> gly + met-L (R0789)
   H2O + Gly-Met ⇌ Glycine + L-Methionine  (cytoplasm)
   Genes: CAC2095 or CAC3111

360. h2o + gly-cys-L <==> gly + cys-L (R0790)
   H2O + Gly-Cys ⇌ Glycine + L-Cysteine  (cytoplasm)
   Genes: CAC2095 or CAC3111

361. h2o + cgly <==> gly + cys-L (R0796)
   H2O + Cys-Gly ⇌ Glycine + L-Cysteine  (cytoplasm)
   Genes: CAC2095 or CAC3111

362. h2o + gly-gln-L <==> gly + gln-L (R0797)
   H2O + Gly-Gln ⇌ Glycine + L-Glutamine  (cytoplasm)
   Genes: CAC2095 or CAC3111

363. h2o + gly-asn-L <==> gly + asn-L (R0798)
   H2O + gly-asn-L ⇌ Glycine + L-Asparagine  (cytoplasm)
   Genes: CAC2095 or CAC3111

364. gly + h + succoa --> coa + co2 + 5aop (R1776)
   Glycine + H+ + Succinyl-CoA → 5-Aminolevulinate + CO2 + CoA  (cytoplasm)

365. (2) 5aop --> (2) h2o + h + ppbng (R0036)
   2 5-Aminolevulinate → H+ + 2 H2O + Porphobilinogen  (cytoplasm)
   Genes: CAC0100

366. h2o + (4) ppbng --> (4) nh4 + hmbil (R0032)
   H2O + 4 Porphobilinogen → 4 NH3 + Hydroxymethylbilane  (cytoplasm)
   Genes: CAC0097

367. hmbil <==> h2o + uppg3 (R0033)
   Hydroxymethylbilane ⇌ H2O + UroporphyrinogenIII  (cytoplasm)
   Genes: CAC0098

368. (4) h + uppg3 <==> (4) co2 + cpppg3 (R1778)
   4 H+ + UroporphyrinogenIII ⇌ 4 CO2 + CoproporphyrinogenIII  (cytoplasm)

369. o2 + (2) h + cpppg3 <==> (2) h2o + (2) co2 + pppg9 (R0407)
   2 H+ + O2 + CoproporphyrinogenIII ⇌ 2 H2O + 2 CO2 + ProtoporphyrinogenIX  (cytoplasm)

370. (3) o2 + (2) pppg9 <==> (6) h2o + (2) ppp9 (R1779)
   3 O2 + 2 ProtoporphyrinogenIX ⇌ 6 H2O + 2 Protoporphyrin  (cytoplasm)

371. ppp9 + fe2 <==> pheme + (2) h (R1775)
   Fe2+ + Protoporphyrin ⇌ 2 H+ + Heme  (cytoplasm)

372. (2) amet + cpppg3 <==> (2) co2 + (2) met-L + pppg9 + (2) dad-5 (R1783)
   2 S-Adenosyl-L-methionine + CoproporphyrinogenIII ⇌ 2 L-Methionine + 2 5'-Deoxyadenosine + 2 CO2 + ProtoporphyrinogenIX  (cytoplasm)
   Genes: CAC1279 or CAC2271

373. h2o + atp + met-L --> pi + ppi + amet (R1041)
   H2O + L-Methionine + ATP → Phosphate + PPi + S-Adenosyl-L-methionine  (cytoplasm)
   Genes: CAC2856

374. amet + s + dtbt --> met-L + h + btn + dad-5 (R0066)
   S-Adenosyl-L-methionine + S + Dethiobiotin → H+ + L-Methionine + BIOT + 5'-Deoxyadenosine  (cytoplasm)
   Genes: CAC0210

375. (2) amet + (2) h + s + dtbt + (2) e- <==> (2) met-L + btn + (2) dad-5 (R1442)
   2 H+ + 2 S-Adenosyl-L-methionine + S + Dethiobiotin + 2 e- ⇌ 2 L-Methionine + BIOT + 2 5'-Deoxyadenosine  (cytoplasm)
   Genes: CAC0210 or CAC1631

376. amet + DNA cytosine --> ahcys + h + dna5mtc (R0294)
   S-Adenosyl-L-methionine + DNA cytosine → H+ + S-Adenosyl-homocysteine + DNA 5-methylcytosine  (cytoplasm)
   Genes: CAC0929

377. amet + his-L <==> ahcys + (1) h + NPmehis (R1611)
   S-Adenosyl-L-methionine + L-Histidine ⇌ H+ + S-Adenosyl-homocysteine + 1-Methylhistidine  (cytoplasm)

378. amet + N-Methyltyramine <==> ahcys + (1) h + Hordenine (R1612)
   S-Adenosyl-L-methionine + N-Methyltyramine ⇌ H+ + S-Adenosyl-homocysteine + Hordenine  (cytoplasm)

379. amet + 8aonn <==> dann + amob (R0452)
   S-Adenosyl-L-methionine + 8-Amino-7-oxononanoate ⇌ 7-8-Diaminononanoate + S-Adenosyl-4-methylthio-2-oxobutanoate  (cytoplasm)
   Genes: CAC1362

380. atp + co2 + dann --> adp + pi + (3) h + dtbt (R0450)
   ATP + CO2 + 7-8-Diaminononanoate → 3 H+ + Phosphate + ADP + Dethiobiotin  (cytoplasm)
   Genes: CAC1361

381. amet + 2dmmq8 --> ahcys + h + mqn8 (R0923)
   S-Adenosyl-L-methionine + 2-Demethylmenaquinone 8 → H+ + S-Adenosyl-homocysteine + Menaquinone 8  (cytoplasm)
   Genes: CAC2451

382. dhor-S + mqn8 --> orot + mql8 (R0977)
   S-Dihydroorotate + Menaquinone 8 → Orotate + Menaquinol 8  (cytoplasm)
   Genes: CAC2650 and CAC2651

383. nad + dhor-S <==> nadh + (1) h + orot (R1564)
   NAD + S-Dihydroorotate ⇌ NADH + H+ + Orotate  (cytoplasm)

384. amet + 2ombz --> ahcys + h + 2ommb (R0924)
   S-Adenosyl-L-methionine + 2-Octaprenyl-6-methoxy-1,4-benzoquinone → H+ + S-Adenosyl-homocysteine + 2-Octaprenyl-3-methyl-6-methoxy-1,4-benzoquinone  (cytoplasm)
   Genes: CAC2451

385. amet + Demethylphylloquinone --> ahcys + h + Vitamin K1 (R0925)
   S-Adenosyl-L-methionine + Demethylphylloquinone → H+ + S-Adenosyl-homocysteine + Vitamin K1  (cytoplasm)
   Genes: CAC2451

386. amet + h --> co2 + ametam (R0934)
   H+ + S-Adenosyl-L-methionine → CO2 + S-Adenosylmethioninamine  (cytoplasm)
   Genes: CAC2601

387. ametam + 15dap <==> (1) h + 5mta + Aminopropylcadaverine (R0936)
   Cadaverine + S-Adenosylmethioninamine ⇌ H+ + 5-Methylthioadenosine + Aminopropylcadaverine  (cytoplasm)
   Genes: CAC2602

388. spmd + ametam <==> (1) h + 5mta + sprm (R1706)
   Spermidine + S-Adenosylmethioninamine ⇌ H+ + 5-Methylthioadenosine + Spermine  (cytoplasm)

389. amet + hcys-L --> ahcys + met-L + h (R1264)
   S-Adenosyl-L-methionine + Homocysteine → H+ + L-Methionine + S-Adenosyl-homocysteine  (cytoplasm)
   Genes: CAC3348 Closed in the default model.

390. (2) 5aop --> (2) h2o + h + ppbng (R1772)
   2 5-Aminolevulinate → H+ + 2 H2O + Porphobilinogen  (cytoplasm)

391. h2o + asn-L --> nh4 + asp-L (R0580)
   H2O + L-Asparagine → NH3 + L-Aspartate  (cytoplasm)
   Genes: CAC1714

392. h2o + o2 + asp-L --> nh4 + h2o2 + oaa (R0375)
   H2O + O2 + L-Aspartate → NH3 + Oxaloacetate + H2O2  (cytoplasm)
   Genes: CAC1024

393. cll_345 + 4h2oglt <==> oaa + 4hglu (R0258)
   D-Aspartate + 4-Hydroxy-2-oxoglutarate ⇌ Oxaloacetate + 4-Hydroxy-L-glutamate  (cytoplasm)
   Genes: CAC0792

394. h2o + accoa + oaa --> coa + (1) h + cit (R1489)
   H2O + Acetyl-CoA + Oxaloacetate → H+ + CoA + Citrate  (cytoplasm)

395. cit <==> icit (R0339)
   Citrate ⇌ Isocitrate  (cytoplasm)
   Genes: CAC0971

396. icit <==> h2o + acon-C (R0341)
   Isocitrate ⇌ H2O + cis-Aconitate  (cytoplasm)
   Genes: CAC0971 Closed in the default model.

397. cit <==> h2o + acon-C (R0340)
   Citrate ⇌ H2O + cis-Aconitate  (cytoplasm)
   Genes: CAC0971

398. nad + icit --> nadh + co2 + akg (R0343)
   NAD + Isocitrate → NADH + CO2 + 2-Oxoglutarate  (cytoplasm)
   Genes: CAC0972

399. co2 + h + succoa + fdxrd <==> coa + akg + fdxox (R0927)
   H+ + Reducedferredoxin + CO2 + Succinyl-CoA ⇌ Oxidizedferredoxin + 2-Oxoglutarate + CoA  (cytoplasm)
   Genes: CAC2458 and CAC2459 Closed in the default model.

400. nadh + akg + gln-L + h --> nad + (2) glu-L (R1568)
   NADH + H+ + L-Glutamine + 2-Oxoglutarate → NAD + 2 L-Glutamate  (cytoplasm) Closed in the default model.

401. glu-L + frmd --> h2o + forglu (R1617)
   L-Glutamate + Formamide → H2O + N-Formimino-L-glutamate  (cytoplasm)

402. akg + cys-L <==> glu-L + mercppyr (R1619)
   2-Oxoglutarate + L-Cysteine ⇌ L-Glutamate + Mercaptopyruvate  (cytoplasm)

403. akg + Lcyst <==> glu-L + 3spyr (R1621)
   2-Oxoglutarate + L-Cysteate ⇌ L-Glutamate + 3-Sulfopyruvate  (cytoplasm)
   Genes: CAC1001 or CAC1819 or CAC2832

404. akg + 3sala <==> glu-L + 3-Sulfinopyruvate (R1622)
   2-Oxoglutarate + 3-Sulfinoalanine ⇌ L-Glutamate + 3-Sulfinopyruvate  (cytoplasm)
   Genes: CAC1001 or CAC1819 or CAC2832

405. akg + 4hglu <==> glu-L + 4h2oglt (R1623)
   2-Oxoglutarate + 4-Hydroxy-L-glutamate ⇌ L-Glutamate + 4-Hydroxy-2-oxoglutarate  (cytoplasm)

406. akg + 26dapime <==> glu-L + acamoxm (R1624)
   2-Oxoglutarate + N-acetyl-LL-2,6-diaminopimelate ⇌ L-Glutamate + L-2-Acetamido-6-oxopimelate  (cytoplasm)

407. h2o + accoa + thdp <==> coa + acamoxm (R0890)
   H2O + Acetyl-CoA + tetrahydrodipicolinate ⇌ CoA + L-2-Acetamido-6-oxopimelate  (cytoplasm)
   Genes: CAC2381

408. nad + 3-Mercaptolactate <==> nadh + h + mercppyr (R1566)
   NAD + 3-Mercaptolactate ⇌ NADH + H+ + Mercaptopyruvate  (cytoplasm)
   Genes: CAC0267 or CAC3552

409. akg + h + ichor --> co2 + pyr + 2shchc (R1618)
   H+ + 2-Oxoglutarate + Isochorismate → Pyruvate + CO2 + SHCHC  (cytoplasm)

410. 2shchc --> h2o + sucbz (R1290)
   SHCHC → H2O + Succinylbenzoate  (cytoplasm)
   Genes: CAC3571

411. h + atp + coa + sucbz <==> ppi + amp + sbzcoa (R1532)
   H+ + ATP + CoA + Succinylbenzoate ⇌ PPi + AMP + Succinylbenzoyl-CoA  (cytoplasm)

412. sbzcoa --> coa + dhna (R1725)
   Succinylbenzoyl-CoA → CoA + 1-4-Dihydroxy-2-naphthoate  (cytoplasm)

413. (1) h + dhna + octdp --> co2 + ppi + 2dmmq8 (R1435)
   H+ + Farnesylfarnesylgeraniol + 1-4-Dihydroxy-2-naphthoate → PPi + CO2 + 2dmmq7  (cytoplasm)

414. (16) h2o + (16) atp + n2 + (8) fdxrd <==> (16) adp + (16) pi + (2) nh4 + (6) h + (8) fdxox + h2 (R0077)
   16 H2O + 8 Reducedferredoxin + 16 ATP + N2 ⇌ 6 H+ + 16 Phosphate + 2 NH3 + 8 Oxidizedferredoxin + 16 ADP + H2  (cytoplasm)
   Genes: CAC0253 or CAC0256 and CAC0257

415. h2o + g3p + fdxox --> (3) h + fdxrd + 3pg (R0742)
   H2O + Oxidizedferredoxin + Glyceraldehyde3-phosphate → 3-Phosphoglycerate + 3 H+ + Reducedferredoxin  (cytoplasm)
   Genes: CAC2018

416. (8) h + no2 + (3) fdxrd --> (2) h2o + nh4 + (3) fdxox (R0027)
   8 H+ + Nitrite + 3 Reducedferredoxin → 2 H2O + NH3 + 3 Oxidizedferredoxin  (cytoplasm)
   Genes: CAC0094

417. h + succoa + fdxox --> coa + succ + fdxrd (R0821)
   H+ + Oxidizedferredoxin + Succinyl-CoA → Reducedferredoxin + CoA + Succinate  (cytoplasm)
   Genes: CAC2229

418. (3) h2o + h2s + (3) fdxox <==> (7) h + so3 + (3) fdxrd (R0028)
   7 H+ + 3 Reducedferredoxin + Sulfite → 3 H2O + 3 Oxidizedferredoxin + H2S  (cytoplasm)
   Genes: CAC0094

419. h2s + achms --> ac + h + hcys-L (R1704)
   H2S + O-Acetyl-L-homoserine → H+ + Acetate + Homocysteine  (cytoplasm)

420. rhcys <==> hcys-L + dhptd (R1104)
   S-Ribosylhomocysteine ⇌ Homocysteine + 4-5-dihydroxy-2-3-pentanedione  (cytoplasm)
   Genes: CAC2942

421. (2) h + fdxrd + mlthf <==> fdxox + 5mthf (R1448)
   2 H+ + Reducedferredoxin + 5-10-Methylenetetrahydrofolate ⇌ Oxidizedferredoxin + 5-Methyltetrahydrofolate  (cytoplasm) Closed in the default model.

422. (2) h + fdxrd <==> fdxox + h2 (R1450)
   2 H+ + Reducedferredoxin ⇌ Oxidizedferredoxin + H2  (cytoplasm)

423. h2o + co + fdxox <==> co2 + fdxrd + (3) h (R1504)
   H2O + Oxidizedferredoxin + CO ⇌ 3 H+ + Reducedferredoxin + CO2  (cytoplasm)

424. (2) h + fdxrd + 2mecdp --> h2o + fdxox + h2mb4p (R0643)
   2 H+ + Reducedferredoxin + 2-C-methyl-D-erythritol2-4-cyclodiphosphate → H2O + Oxidizedferredoxin + 1-Hydroxy-2-methyl-2-butenyl 4-diphosphate  (cytoplasm)
   Genes: CAC1797

425. nadh + h + h2mb4p --> h2o + nad + ipdp (R0680)
   NADH + H+ + 1-Hydroxy-2-methyl-2-butenyl 4-diphosphate → NAD + H2O + Isopentenyldiphosphate  (cytoplasm)
   Genes: CAC1847

426. (7) ipdp + tcggrpp --> (7) ppi + udcpdp (R0506)
   7 Isopentenyldiphosphate + trans,trans,cis-Geranylgeranyl diphosphate → 7 PPi + Bactoprenyl diphosphate  (cytoplasm)
   Genes: CAC1432 or CAC1791

427. ipdp + frdp --> ppi + tcggrpp (R0507)
   Isopentenyldiphosphate + Farnesyldiphosphate → PPi + trans,trans,cis-Geranylgeranyl diphosphate  (cytoplasm)
   Genes: CAC1432 or CAC1791

428. ipdp + hepdp --> ppi + octdp (R0768)
   Isopentenyldiphosphate + all-trans-Heptaprenyl diphosphate → PPi + Farnesylfarnesylgeraniol  (cytoplasm)
   Genes: CAC2080

429. 4hbz + octdp <==> ppi + 3ophb (R0262)
   4-Hydroxybenzoate + Farnesylfarnesylgeraniol ⇌ PPi + 3-Octaprenyl-4-hydroxybenzoate  (cytoplasm)
   Genes: CAC0800

430. ipdp + grdp --> ppi + frdp (R0769)
   Isopentenyldiphosphate + Geranyldiphosphate → PPi + Farnesyldiphosphate  (cytoplasm)
   Genes: CAC2080

431. ipdp + frdp --> ppi + ggdp (R0774)
   Isopentenyldiphosphate + Farnesyldiphosphate → PPi + Geranylgeranyl diphosphate  (cytoplasm)
   Genes: CAC2080

432. ipdp + ggdp --> ppi + pendp (R0772)
   Isopentenyldiphosphate + Geranylgeranyl diphosphate → PPi + pendp  (cytoplasm)
   Genes: CAC2080

433. ipdp + pendp --> ppi + hexdp (R0771)
   Isopentenyldiphosphate + pendp → PPi + all-trans-Hexaprenyl diphosphate  (cytoplasm)
   Genes: CAC2080

434. ipdp + hexdp --> ppi + hepdp (R0770)
   Isopentenyldiphosphate + all-trans-Hexaprenyl diphosphate → PPi + all-trans-Heptaprenyl diphosphate  (cytoplasm)
   Genes: CAC2080